Category: Seminal vesicle
Organism: Homo sapiens
Source: UniProt tissue, tissue

Members (5):
1. CST5, KLK6, MUC6, SEMG1, WFDC12